# Cholesterol side-chain cleavage enzyme, mitochondrial (gene CYP11A1, UniProt P05108, HMDBP00724, locus 15q23-q24); also called CYPXIA1, Cholesterol desmolase, Cytochrome P450 11A1, Cytochrome P450(scc)

Organism: Homo sapiens
EC: 1.14.15.6
Location: Mitochondrion membrane
General function: Involved in monooxygenase activity
Specific function: Catalyzes the side-chain cleavage reaction of cholesterol to pregnenolone.
Domains: p450 (PF00067)

## Reactions
Cholesterol + reduced adrenal ferredoxin + Oxygen = Pregnenolone + 4-Methylpentanal + oxidized adrenal ferredoxin + Water (experimental data)
Cholesterol + Oxygen + Hydrogen Ion + Reduced adrenal ferredoxin = 20alpha-Hydroxycholesterol + Water + Oxidized adrenal ferredoxin (experimental data; R01454)
Cholesterol + Oxygen + Reduced adrenal ferredoxin + Hydrogen Ion = 22b-Hydroxycholesterol + Water + Oxidized adrenal ferredoxin (experimental data; R02723)
20a,22b-Dihydroxycholesterol + Oxygen + Reduced adrenal ferredoxin + Hydrogen Ion = 4-Methylpentanal + Pregnenolone + Water + Oxidized adrenal ferredoxin (experimental data; R03933)
17a,20a-Dihydroxycholesterol + Oxygen + Hydrogen Ion + Reduced adrenal ferredoxin = 17a-Hydroxypregnenolone + 4-Methylpentanal + Water + Oxidized adrenal ferredoxin (experimental data; R04676)
20alpha-Hydroxycholesterol + Oxygen + Reduced adrenal ferredoxin + Hydrogen Ion = 20a,22b-Dihydroxycholesterol + Water + Oxidized adrenal ferredoxin (experimental data; R04854)
22b-Hydroxycholesterol + Oxygen + Reduced adrenal ferredoxin + Hydrogen Ion = 20a,22b-Dihydroxycholesterol + Water + Oxidized adrenal ferredoxin (experimental data; R04855)

## Pathways
11-beta-hydroxylase deficiency (CYP11B1) (SMP00575); 17-alpha-hydroxylase deficiency (CYP17) (SMP00566); 21-hydroxylase deficiency (CYP21) (SMP00576); 3-Beta-Hydroxysteroid Dehydrogenase Deficiency (SMP00718); Adrenal Hyperplasia Type 3 or Congenital Adrenal Hyperplasia due to 21-hydroxylase Deficiency (SMP00373); Adrenal Hyperplasia Type 5 or Congenital Adrenal Hyperplasia due to 17 Alpha-hydroxylase Deficiency (SMP00372); Apparent mineralocorticoid excess syndrome (SMP00717); C21-steroid hormone metabolism; Congenital Lipoid Adrenal Hyperplasia (CLAH) or Lipoid CAH (SMP00371); Corticosterone methyl oxidase I deficiency (CMO I) (SMP00577); Corticosterone methyl oxidase II deficiency - CMO II (SMP00578); Steroid hormone biosynthesis (map00140); Steroidogenesis (SMP00130)

## Associated metabolites
Heme; 7-Dehydrocholesterol (PMID 14657394); Medroxyprogesterone; Testosterone (PMID 21427060); Digoxin; Clotrimazole; Pregnenolone; 4-Methylpentanal; Cholesterol; Progesterone; 17a,20a-Dihydroxycholesterol; 20alpha-Hydroxycholesterol; 22b-Hydroxycholesterol; 20a,22b-Dihydroxycholesterol; 17a-Hydroxypregnenolone; Oxygen; Water; Hexanal; Vitamin D3 (PMID 19000766, 18573681, 14657394); 5-Hydroxyomeprazole (PMID 19934256); Aminoglutethimide (PMID 16817851, 11161433, 11752352); Terbinafine (PMID 19934256); Clomifene (PMID 19934256); Saquinavir (PMID 19934256); Dexamethasone (PMID 19934256); Digitoxin (PMID 10381263); Glutethimide (PMID 19934256); Hydrogen Ion

## Gene Ontology
Biological process: estrogen biosynthetic process; response to drug; xenobiotic metabolic process; response to hydrogen peroxide; cholesterol metabolic process; cellular response to lipopolysaccharide; cellular response to cadmium ion; testosterone biosynthetic process; C21-steroid hormone biosynthetic process; response to corticosterone stimulus; cellular response to transforming growth factor beta stimulus; maternal process involved in female pregnancy; response to vitamin E; cellular response to cAMP; cellular response to tumor necrosis factor; cellular response to interleukin-1; response to acid; response to alkaloid; cerebellum development; biphenyl metabolic process; cellular response to antibiotic; cellular response to fibroblast growth factor stimulus; cellular response to follicle-stimulating hormone stimulus; cellular response to peptide hormone stimulus; dibenzo-p-dioxin metabolic process; fractalkine metabolic process; granulosa cell differentiation; hippocampus development; Leydig cell differentiation; mating behavior; phenol-containing compound metabolic process; phthalate metabolic process; progesterone biosynthetic process; response to fungicide; response to gamma radiation; response to genistein; response to insecticide; response to L-ascorbic acid; response to salt stress; Schwann cell differentiation; vitamin D metabolic process
Cellular component: mitochondrial matrix; perikaryon; mitochondrial crista
Function: ion binding; cation binding; metal ion binding; binding; catalytic activity; transition metal ion binding; oxidoreductase activity; electron carrier activity; iron ion binding; monooxygenase activity; heme binding
Molecular function: electron carrier activity; iron ion binding; heme binding; cholesterol binding; cholesterol monooxygenase (side-chain-cleaving) activity
Process: metabolic process; oxidation reduction

## References
PMID 14702039, PMID 15489334, PMID 10391209, PMID 3024157, PMID 3038854, PMID 1849407, PMID 2419119, PMID 11502818, PMID 12161514